ModelSEED biochemistry: compounds

(2E,4E,6E)-7-hydroxy-5-methylhepta-2,4,6-trienal (cpd34282): formula C8H10O2, charge 0, mass 138.166; SMILES CC(/C=C/O)=C\C=C\C=O; InChIKey OTDOCKYAEAZDMQ-KIPLJQCOSA-N; MetaCyc CPD-14968
(2S)-2,6-diamino-N-[(2S)-1-phenylpropan-2-yl]hexanamide (cpd34283): formula C15H27N3O, charge 2, mass 265.398; SMILES C[C@@H](Cc1ccccc1)NC(=O)[C@@H]([NH3+])CCCC[NH3+]; InChIKey VOBHXZCDAVEXEY-JSGCOSHPSA-P; synonyms lisdexamfetamine; vyvanse; MetaCyc CPD-20953; reaction: H2O + (2S)-2,6-diamino-N-[(2S)-1-phenylpropan-2-yl]hexanamide <=> L-Lysine + Dextroamphetamine (rxn46463)
tetradecan-1-yl acetate (cpd34284): formula C16H32O2, charge 0, mass 256.428; SMILES CCCCCCCCCCCCCCOC(C)=O; InChIKey IOUUIFSIQMVYKP-UHFFFAOYSA-N; synonyms tetradecanoyl acetate; MetaCyc CPD-17818; reaction: Acetyl-CoA + 1-tetradecanol <=> CoA + tetradecan-1-yl acetate (rxn41989)
(E)-dec-3-en-2-one (cpd34285): formula C10H18O, charge 0, mass 154.252; SMILES CCCCCC/C=C/C(C)=O; InChIKey JRPDANVNRUIUAB-CMDGGOBGSA-N; MetaCyc CPD-16996; reaction: Pyruvate + H+ + (E)-dec-3-en-2-one => CO2 + (S)-3-hexanylhexane-2,5-dione (rxn45133)
2H-pyran (cpd34286): formula C5H6O, charge 0, mass 82.102; SMILES C1=CCOC=C1; InChIKey MGADZUXDNSDTHW-UHFFFAOYSA-N; MetaCyc CPD-15489
[Fe2(Cit2)]2- (cpd34287): synonyms di-iron dicitrate; diferric dicitrate; MetaCyc CPD-19318
monacolin L lactone (cpd34288): formula C19H28O3, charge 0, mass 304.428; SMILES C[C@H]1C=C2C=C[C@H](C)[C@H](CC[C@@H]3C[C@@H](O)CC(=O)O3)[C@H]2CC1; InChIKey BKZPCUPKVCPRQW-MHMDBQTNSA-N; MetaCyc CPD-16904; reaction: H2O + monacolin L lactone => H+ + monacolin L acid (rxn47167)
4-deoxy-alpha-L-erythro-hex-4-enopyranuronate-beta-D-mannuronate (cpd34289): formula C12H14O12, charge -2, mass 350.235; SMILES O=C([O-])C1=C[C@H](O)[C@H](O)[C@H](O[C@H]2[C@H](O)[C@H](O)[C@H](O)O[C@@H]2C(=O)[O-])O1; InChIKey LLVVMXFNKAHVEZ-RFLUTDSNSA-L; MetaCyc CPD-17708; reaction: ALGINATE <=> 4-deoxy-alpha-L-erythro-hex-4-enopyranuronate-beta-D-mannuronate (rxn45982)
1,6-bis(cyclohexyloximinocarbonyl)hexane (cpd34291): formula C20H34N4O4, charge 0, mass 394.513; SMILES O=C(NCCCCCCNC(=O)ON=C1CCCCC1)ON=C1CCCCC1; InChIKey RXSVYGIGWRDVQC-UHFFFAOYSA-N; synonyms N-[6-[[(cyclohexylideneamino)oxy-oxomethyl]amino]hexyl]carbamic acid (cyclohexylideneamino) ester; RHC-80267; RHC80267; Rhc 80267; MetaCyc CPD-21486
hydrogen phosphide (cpd34294): formula H3P, charge 0, mass 36.013; SMILES P; InChIKey XYFCBTPGUUZFHI-UHFFFAOYSA-N; synonyms hydrogen phosphine; phosphane; phosphorus trihydride; trihydridophosphorus; MetaCyc CPD-21528
delphinidin 3-O-(6"-O-malyl-beta-D-glucoside) (cpd34295): formula C25H23O16, charge -1, mass 578.439; SMILES O=C(C[C@@H](O)C(=O)[O-])OC[C@H]1O[C@@H](Oc2cc3c([O-])cc(O)cc3[o+]c2-c2cc(O)c(O)c(O)c2)[C@H](O)[C@@H](O)[C@@H]1O; InChIKey XISWFINDKWMOOA-AWKPNKRMSA-M; MetaCyc CPD-15288; reaction: Mirtillin + 1-O-beta-D-malylglucose <=> D-Glucose + delphinidin 3-O-(6"-O-malyl-beta-D-glucoside) (rxn46826)
galbonolide A (cpd34297): formula C21H32O6, charge 0, mass 380.48; SMILES C=C1/C=C(\C)[C@H](CC)OC(=O)[C@H](C)C(=O)C(O)(CO)C/C(OC)=C/[C@@H](C)C1; InChIKey WOFFENQLRMDHKE-CJAJMRFHSA-N; synonyms rustmicin; MetaCyc CPD-19528
x-HEP-1:5 (cpd34300): MetaCyc X-HEP-1:5
2,1-benzoxazole (cpd34301): formula C7H5NO, charge 0, mass 119.123; SMILES c1ccc2nocc2c1; InChIKey FZKCAHQKNJXICB-UHFFFAOYSA-N; synonyms anthranil; MetaCyc CPD-16173; reaction: NADPH + O2 + H+ + O-aminobenzaldehyde => 2 H2O + NADP + 2,1-benzoxazole (rxn40981)
A-90289 A (cpd34302): formula C53H85N5O25S, charge -2, mass 1225.341; SMILES CCCCCCCCCCCCCC(CC(=O)O[C@H]1CN(C)C(C(OC2OC(C[NH3+])[C@@H](O)[C@H]2O)C2OC([c-]3ncc(=O)[nH]c3=O)[C@H](OS(=O)(=O)[O-])[C@@H]2O)C(=O)N(C)[C@@H]1C(=O)[O-])OC(=O)CC(C)CC(=O)O[C@@H]1OC(C)C(OC)[C@@H](OC)[C@H]1OC; InChIKey MKKDVNOVSUBBCL-QDGXOLTBSA-M; MetaCyc CPD-15247
3,5-di-O-(beta-glucopyranosyl) pelargonidin 6"-O-4,6"'-O-1-cyclic malate (cpd34303): formula C31H32O18, charge 0, mass 693.591; SMILES O=C1CC(O)C(=O)OC[C@@H]2O[C@H](Oc3cc([O-])cc4[o+]c(-c5ccc(O)cc5)c(cc34)O[C@@H]3O[C@H](CO1)[C@@H](O)[C@H](O)[C@H]3O)[C@@H](O)[C@H](O)[C@H]2O; InChIKey MDSZBCFPVUABGB-IARMHKLFSA-N; MetaCyc CPD-15294
N-acetyl-beta-L-rhamnosamine (cpd34304): formula C8H15NO5, charge 0, mass 205.21; SMILES CC(=O)N[C@@H]1[C@H](O)[C@@H](O)[C@H](C)O[C@@H]1O; InChIKey XOCCAGJZGBCJME-WEAIKQDOSA-N; MetaCyc CPD-15682
melleolide D (cpd34306): formula C24H31ClO8, charge 0, mass 482.957; SMILES COc1cc(O)c(C(=O)O[C@@H]2C[C@]3(C)[C@H]4[C@@H](O)C(C)(C)C[C@@]4(O)C=C(CO)[C@]23O)c(C)c1Cl; InChIKey PSCSRVBGZZBKIW-IQEKTTGQSA-N; MetaCyc CPD-20170
4-methylphenyl methylcobamide (cpd34307): formula C61H89CoN11O15P, charge 0, mass 1306.342; SMILES CC1=C2[N]3[C@H]([C@H](CC(N)=O)[C@@]2(C)CCC(=O)NC[C@@H](C)OP(=O)([O-])O[C@H]2[C@@H](O)[C@@H](Oc4ccc(C)cc4)O[C@@H]2CO)[C@]2(C)[N+]4=C(C(C)=C5[N+]6=C(C=C7[N+](=C1[C@@H](CCC(N)=O)C7(C)C)[Co-2]364[CH3])[C@@H](CCC(N)=O)[C@]5(C)CC(N)=O)[C@@H](CCC(N)=O)[C@]2(C)CC(N)=O; InChIKey RWYRVZXQISUXFP-TWJOIROISA-N; synonyms 4-methylphenyl-Cobeta-methylcobamide; p-cresolyl methylcobamide; MetaCyc CPD-20870
7,4'-dimethylquercetin (cpd34310): formula C17H13O7, charge -1, mass 330.293; SMILES COc1cc(O)c2c(=O)c([O-])c(-c3ccc(OC)c(O)c3)oc2c1; InChIKey BWORNNDZQGOKBY-UHFFFAOYSA-M; synonyms quercetin 7,4'-dimethyl ether; MetaCyc CPD-14948; reaction: S-Adenosyl-L-methionine + Rhamnetin <=> S-Adenosyl-homocysteine + H+ + 7,4'-dimethylquercetin (rxn41763)
SW-163D (cpd34311): formula C53H61N10O14S2, charge -1, mass 1127.251; SMILES CS[C@@H]1SC[C@H]2C(=O)N(C)[C@]3(C[C@@H]3C)C(=O)OC[C@@H](NC(=O)c3nc4ccccc4cc3[O-])C(=O)N[C@@H](C)C(=O)N(C)[C@@H]1C(=O)N(C)[C@]1(C[C@@H]1C)C(=O)OC[C@@H](NC(=O)c1nc3ccccc3cc1O)C(=O)N[C@@H](C)C(=O)N2C; InChIKey HBQDLHJADJTNRK-LIXMYSHJSA-M; MetaCyc CPD-18542
(15alpha)-15-hydroxy-3,11,23-trioxolanost-8-en-26-oate (cpd34312): formula C30H43O6, charge -1, mass 499.666; SMILES CC(CC(=O)C[C@@H](C)[C@H]1C[C@H](O)[C@@]2(C)C3=C(C(=O)C[C@]12C)[C@@]1(C)CCC(=O)C(C)(C)[C@@H]1CC3)C(=O)[O-]; InChIKey XRXBNTYHQXKSAO-SXTFGQQDSA-M; synonyms ganolucidate A; ganolucidic acid A; MetaCyc CPD-17999
CDP-1-palmitoyl-2-palmitoleoylglycerol (cpd34313): formula C44H77N3O15P2, charge -2, mass 950.051; SMILES CCCCCC/C=C\CCCCCCCC(=O)O[C@H](COC(=O)CCCCCCCCCCCCCCC)COP(=O)([O-])OP(=O)([O-])OC[C@H]1O[C@@H](n2ccc(N)nc2=O)[C@H](O)[C@@H]1O; InChIKey PQSHMALAWALIIC-AQQMHQMHSA-L; MetaCyc CPD-18358
benzoyl cyanide (cpd34314): formula C8H5NO, charge 0, mass 131.134; SMILES N#CC(=O)c1ccccc1; InChIKey GJQBHOAJJGIPRH-UHFFFAOYSA-N; synonyms Benzoyl nitrile; Oxo(phenyl)acetonitrile; Phenylglyoxylonitrile; alpha-Oxobenzeneacetonitrile; alpha-oxo-alpha-tolunitrile; oxo(phenyl)acetonitrile; phenylglyoxylonitrile; MetaCyc CPD-19250; ChEBI 51853; reaction: O2 + Mandelonitrile => H2O2 + benzoyl cyanide (rxn42322)
2'-[O-(beta-D-glucopyranosyl)]-tylosin (cpd34319): formula C52H88NO22, charge 1, mass 1079.261; SMILES CC[C@H]1OC(=O)C[C@@H](O)[C@H](C)[C@@H](O[C@@H]2O[C@H](C)[C@@H](O[C@H]3C[C@@](C)(O)[C@@H](O)[C@H](C)O3)[C@H]([NH+](C)C)[C@H]2O[C@@H]2O[C@H](CO)[C@@H](O)[C@H](O)[C@H]2O)[C@@H](CC=O)C[C@@H](C)C(=O)/C=C/C(C)=C/[C@@H]1CO[C@@H]1O[C@H](C)[C@@H](O)[C@@H](OC)[C@H]1OC; InChIKey BWXQUQUEQJXECW-AZKJBOOCSA-O; MetaCyc CPD-15959; reaction: UDP-glucose + Tylosin <=> UDP + H+ + 2'-[O-(beta-D-glucopyranosyl)]-tylosin (rxn45698)
auraviketone (cpd34320): formula C21H16O8, charge 0, mass 396.353; SMILES COC(=O)[C@@H]1c2cc3c(c(O)c2C(=O)C[C@@]1(C)O)C(=O)c1c(O)cccc1C3=O; InChIKey NIJCZTKHKOATFT-HRAATJIYSA-N; MetaCyc CPD-15807; reaction: auraviketone <=> NAME (rxn47195)
methoxy-trans-mycolate (M. tuberculosis) (cpd34322): formula C85H167O4, charge -1, mass 1253.252; SMILES CCCCCCCCCCCCCCCCCCCCCC[C@@H](C(=O)[O-])[C@H](O)CCCCCCCCCCCCCCCCCC1CC1C(C)CCCCCCCCCCCCCCCC[C@H](OC)[C@@H](C)CCCCCCCCCCCCCCCCCC; InChIKey HKLXNPORNMTNJJ-GANZWTRISA-M; synonyms methoxy-trans-mycolic acid (M. tuberculosis); MetaCyc CPD-19455
sucrose-2-(2-methyl)butyryl-4-(2-methyl)butyryl-3-(5-methyl)hexanoyl-6-(2-methyl)butyrate (cpd34324): formula C34H58O15, charge 0, mass 706.823; SMILES CCC(C)C(=O)OC[C@H]1O[C@H](O[C@]2(CO)O[C@H](CO)[C@@H](O)[C@@H]2O)[C@H](OC(=O)C(C)CC)[C@@H](OC(=O)CCCC(C)C)[C@@H]1OC(=O)C(C)CC; InChIKey FNIUBSIDCASCHN-KBNKRYIKSA-N; synonyms 2,4,6-tri(2-methyl)butanoyl-3-(5-methyl)hexanoyl-sucrose; MetaCyc CPD-20301; reaction: 2-Methylbutyryl-CoA + sucrose-2-(2-methyl)butyryl-4-(2-methyl)butyryl-3-(5-methyl)hexanoate <=> CoA + sucrose-2-(2-methyl)butyryl-4-(2-methyl)butyryl-3-(5-methyl)hexanoyl-6-(2-methyl)butyrate (rxn59768)
dibenzodiazepinone (cpd34326): formula C13H10N2O, charge 0, mass 210.235; SMILES O=C1Nc2ccccc2Nc2ccccc21; InChIKey KVVFXAAMMFTLGN-UHFFFAOYSA-N; MetaCyc CPD-16634
MIPC-4 (C24) (cpd34327): formula C54H105NO19P, charge -1, mass 1103.393; SMILES CCCCCCCCCCCCCCCCCCCCC[C@@H](O)[C@H](O)C(=O)N[C@@H](COP(=O)([O-])O[C@@H]1[C@H](O)[C@H](O)[C@@H](O)[C@H](O)[C@H]1OC1O[C@H](CO)[C@@H](O)[C@H](O)[C@@H]1O)[C@H](O)[C@H](O)CCCCCCCCCCCCCC; InChIKey YQMSFXBUDJRUEI-HKIMYPFESA-M; synonyms MIPC-D (C24); Man-beta1-2-Ins-1-P-Cer(t18:0/2,3-OH-24:0); mannosylinositol phosphorylceramide D (18:0/24:0); mannosylinositol phosphorylceramide D (C24); MetaCyc CPD-16395
O-perylenebutylmethylphosphonic-acid-p-nitrophenyl ester (cpd34329): formula C31H26NO5P, charge 0, mass 523.524; SMILES CP(=O)(OCCCCc1ccc2c3cccc4cccc(c5cccc1c52)c43)Oc1ccc([N+](=O)[O-])cc1; InChIKey TZCMIDUYESNULG-UHFFFAOYSA-N; synonyms PerMBP; MetaCyc CPD-16477
5-methyl-N-(4-nitrophenyl)thiophene-2-carboxamide (cpd34332): formula C12H10N2O3S, charge 0, mass 262.283; SMILES Cc1ccc(C(=O)Nc2ccc([N+](=O)[O-])cc2)s1; InChIKey XGEBWCHNAZADCZ-UHFFFAOYSA-N; MetaCyc CPD-19997; reaction: NADPH + O2 + H+ + 5-methyl-N-(4-nitrophenyl)thiophene-2-carboxamide => H2O + NADP + 5-methyl-N-(4-nitrophenyl)-1-oxo-1lambda4-thiophene-2-carboxamide (rxn43442)
illudaneol (cpd34333): formula C15H22O3, charge 0, mass 250.337; SMILES CC1=C(CCO)[C@@](C)(O)C2=C(CC(C)(C)C2)C1=O; InChIKey GHFRGNHGUDJTGJ-OAHLLOKOSA-N; MetaCyc CPD-20153
(2Z)-5-chloro-4-hydroxyhex-2-enedioate (cpd34334): formula C6H5ClO5, charge -2, mass 192.555; SMILES O=C([O-])/C=C\C(O)C(Cl)C(=O)[O-]; InChIKey MMZKOYLBMYQCEQ-UPHRSURJSA-L; MetaCyc CPD-19734
(11E)-10-oxo-13-hydroxy-octadec-11-enoate (cpd34335): formula C18H31O4, charge -1, mass 311.44; SMILES CCCCCC(O)/C=C/C(=O)CCCCCCCCC(=O)[O-]; InChIKey CZGIUGHMJZYXNX-CCEZHUSRSA-M; synonyms 10-oxo-13-hydroxy-11-octadecenoate; 10-oxo-13-hydroxy-11-octadecenoic acid; 9-gamma-ketol (linoleic acid); MetaCyc CPD-19383
2-oxocyclopiazonate (cpd34336): formula C20H19N2O4, charge -1, mass 351.381; SMILES C/C([O-])=C1\C(=O)[C@@H]2[C@H]3C4C(=O)Nc5cccc(c54)C[C@H]3C(C)(C)N2C1=O; InChIKey KPZUTHBIYITCQF-VHSSQCAVSA-M; synonyms 2-oxocyclopiazonic acid; MetaCyc CPD-17093; reaction: O2 + alpha-Cyclopiazonate + Reduced flavin <=> H2O + H+ + Flavin + 2-oxocyclopiazonate (rxn48077)
S-phenyl-L-cysteine (cpd34338): formula C9H11NO2S, charge 0, mass 197.251; SMILES [NH3+][C@@H](CSc1ccccc1)C(=O)[O-]; InChIKey XYUBQWNJDIAEES-QMMMGPOBSA-N; MetaCyc CPD-21125
ristocetin (cpd34341): formula C95H111N8O44, charge 1, mass 2069.957; SMILES COC(=O)[C@H]1NC(=O)[C@H]2NC(=O)[C@H](NC(=O)[C@@H]3NC(=O)[C@H]4NC(=O)[C@H](NC(=O)[C@H](N)c5ccc(O)c(c5)Oc5cc4cc(O)c5C)[C@H](O)c4ccc(cc4)Oc4cc3cc(c4O[C@@H]3O[C@H](COC4O[C@@H](C)[C@H](O)[C@@H](O)[C@H]4O)[C@@H](O)[C@H](O)[C@H]3O[C@@H]3O[C@@H](CO)[C@H](O)[C@@H](O)[C@H]3O[C@@H]3OC[C@@H](O)[C@@H](O)[C@@H]3O)Oc3ccc(cc3)[C@H]2O[C@@H]2C[C@@H]([NH3+])[C@@H](O)[C@H](C)O2)c2ccc(O)c(c2)-c2c(O[C@@H]3O[C@H](CO)[C@@H](O)[C@H](O)[C@@H]3O)cc(O)cc21; InChIKey VUOPFFVAZTUEGW-FBMDODLCSA-O; MetaCyc CPD0-2606